Ligand: bag-2
Type: synthetic organic

Targets:
1. BB3 receptor [BRS3] (agonist, selective; pIC50 7.0; human; PMID 20096642)
2. BB3 receptor [Brs3] (agonist, full agonist; pIC50 8.0; rat; PMID 20096642)
3. BB3 receptor [Brs3] (agonist, full agonist; pIC50 8.2; mouse; PMID 20096642)